CPNE7, copine VII (Homo sapiens)
================================

Lipid-related gene in the LIPID MAPS Proteome Database (LMP006679). Gene ID 27132. UniProt Q9UBL6.

Synonyms: -
Alternate names: copine-7; copine 7
Map Location: 16q24.3
Summary: This gene encodes a member of the copine family, which is composed of calcium-dependent membrane-binding proteins. The gene product contains two N-terminal C2 domains and one von Willebrand factor A domain. The encoded protein may be involved in membrane trafficking. Two alternatively spliced transcript variants encoding different isoforms have been found for this gene. [provided by RefSeq, Nov 2008]
Function: May function in membrane trafficking. Exhibits calcium- dependent phospholipid binding properties (By similarity).
Similarity: Belongs to the copine family.
Similarity: Contains 1 VWFA domain. {ECO
Similarity: Contains 2 C2 domains. {ECO
GO function: transporter activity (TAS)
GO process: lipid metabolic process (TAS); transport (TAS)
GO component: extracellular vesicular exosome (IDA)
Domains: C2 domain; Copine; von Willebrand factor, type A